# hsa-miR-23a-3p

Organism: Homo sapiens
Source: DIANA-TarBase

Experimentally supported targets (518):
MDM2, GPI, SECISBP2, HLA-B, RIC8B, TCP1, VAT1, NACC1, DYRK1B, RO60, PHF19, MGAT2, LRRC8A, MACF1, PDPK1, CNOT8, SETD2, APH1A, DPP7, PFKP, ZBTB38, SPECC1L, RAD21, FARP2, ZNF230,
FAM229B, SRPX, AP3M1, MKLN1, NF1, AKAP8L, BLMH, ZNF626, RNF4, KIZ, NNT, RAB21, PLXNA4, KEAP1, NONO, CMIP, UBAP2L, ZNF66, DUSP5, MAPK1, MSH6, CLASP1, DYNC1I2, MTCL1, PRDX3,
PNRC2, DOCK10, CANX, CBL, BTG1, GLYCTK, H3-3B, APEX2, NUAK1, EPAS1, DDX17, GOLM1, STK24, ZNF714, FZD4, SPOCK1, RPIA, FAM78A, HACL1, KPNB1, RAB3C, ZNF208, SPATS2, TUBB4B, CUL1,
SPTBN1, PRKCSH, SMAD5, HNRNPR, IRAK1, CUL3, LHX4-AS1, RAB14, POU5F1B, SYT4, CXCL12, RPA1, FLNC, CRTC3, TMEM255B, TSLIG3B, LRIG1, RNF138, SORBS3, FBXO10, BAZ1B, SCAF4, DAB2, PDPR, TASOR2,
ST3GAL5, QSOX2, PTX3, FBXO7, PRKCA, EGLN2, ZNF430, IREB2, KCNK3, ZNF254, MAP1B, ANKFY1, TET2, NOP56, HNRNPM, MTUS1, ABLIM1, MAML1, BTN3A2, MT2A, CXCL8, PTP4A2, HOOK3, GDI1, SORL1,
DCBLD1, PHIP, KHNYN, TCF20, STK38L, TRIB1, NGRN, ICMT, COL18A1, F2R, ADD3, EIF2A, PKIA, CDK17, TRAPPC3, SLTM, CCNI, BCAP29, BNIP3L, MCM4, DOCK9, PNRC1, SESN2, HIC1, ATP13A3,
ZNF638, LPAR1, BZW2, PCBP1, FASN, PPP1CC, TIPRL, SGK1, ADGRL4, PANK3, PCBP2, SQOR, TOP2A, CKAP4, ZNF609, HDDC2, SNRK, SRRM2, THBS1, VPS29, TRAF5, MYD88, RASSF3, GZF1, SLC39A9,
UFD1, KCTD12, DHCR24, TRIM28, PYGB, AKAP11, NRDC, SLC45A1, ADIPOR2, MEIS2, FOSB, SNX14, UBE2M, RBM17, SEC61A1, SLC38A2, SUPT16H, FOXJ3, PCNX1, ANXA2, DHX9, SNAP23, TNRC6B, USP37, ATF4,
COL6A1, EPB41L3, RUVBL1, MIEF1, RIC8A, PRSS23, TTC4, NT5E, ADGRA3, ATG3, HBS1L, REXO4, PECAM1, KDM5C, MRPL37, KBTBD2, C22orf39, UBE3A, ITPR2, NXN, TXNRD1, CDC42BPB, FLII, ARHGAP23, STX6,
REL, ZNF606, CRLF3, LPP, RFX7, CNOT12, RAB35, RCN1, GOLGA8A, SPATA13, PPP6R1, IRF2BP2, ZBTB25, GAS2L1, CDIP1, MAP4, ANPEP, PRDX4, WIPF1, TICRR, NUDT3, DICER1, KDR, KLHL11, OAZ2,
EPS15, ITGA6, RPL23A, HEBP1, HMGB1, SEC24B, RPL7L1, CDC42BPA, HMGA2, RAI14, PHF20, CDK9, CRIPT, TXNIP, LASP1, PRR14L, TANC1, SNRNP200, USP9X, SRSF1, THOC7, ADCY6, FNDC3B, ACTR1A, RTCB,
XPO1, NOC4L, PCF11, SEC24C, APAF1, MARCKS, VLDLR, TOP2B, DNMBP, PCDH10, ANKRD50, CTNND1, BMPR2, INSIG1, CAVIN1, ZCCHC2, BCAT1, FAM120A, TMEM87B, ZNF681, TBC1D14, BMP4, ZNF429, LDAH, GASK1B,
RRAGC, ITGB1, NCKAP1, ARHGAP29, NRGN, AGO2, SLC29A1, PSME3, AHNAK, MXRA7, P2RY10, EIF4G3, PDLIM5, RALGAPA2, TENT4B, TULP3, CITED2, POLR2A, PNP, MECOM, INTS14, CHD4, ZNF217, IPO5, WSB2,
SACS, TMEM150C, CCNG1, DCTD, INSIG2, TPRA1, MAP3K1, TNPO1, PTPRJ, ATP6V0A1, NUFIP2, PPA1, RNF19A, ATIC, CORO1C, MAP3K11, ATN1, FGD4, ZBTB33, RNF167, DCP2, STK4, TNFAIP3, ZBTB34, CD93,
NUP188, TNFSF4, RDX, CEP350, TMPO, ZMYM2, ZNF493, SERINC1, TOMM22, ZNF92, LIMK2, BNIP2, RASSF2, GRTP1, ZNF100, METAP2, ZNF680, TET3, NFE2L1, PPP1CB, NCOA3, SMARCC1, MTCL2, MYO9A, TRIM25,
AKAP12, RPL31, SDHAF2, HIF1A, PCDH1, MINDY2, MGP, PRPF8, TSNAX, ARPC1A, B4GALT5, HCCS, DNAJC16, ARPP19, TXNL4A, HIF1AN, LATS1, HEG1, DCHS1, MARCHF7, RAB32, ASF1B, SORT1, VRK3, LAMC1,
MBNL1, RAB5B, MAN1B1, UGP2, ELOVL5, PARP14, LUZP1, BLCAP, CCND1, MYL12B, MATR3, LZTFL1, HLA-E, UTP25, FURIN, MYL12A, CNN2, NDUFV1, ADAM10, MCM7, TSC1, MPDZ, BTAF1, SLC43A2, UBB,
ACAT1, H4C6, EZH2, CTNNB1, SACK1G, ASPHD2, SLFN11, TMCC3, ATP11B, HMGB2, VKORC1L1, KLF10, NEK6, UBR4, PSME1, CFAP97, HLA-C, CPSF4, WASF2, PSEN1, KDM3B, NOL4L, TGFBR2, FHL2, ASXL2,
COL4A2, FTH1, SMC1A, LRRC47, SULF2, KIF5B, HAPSTR1, SEPTIN11, PDIA6, ADAMTS9, MARCKSL1, FBXW8, TTC3, NDRG4, RAPH1, IFIT2, NFIB, CBX5, RUFY2, AGK, MCM3, DDX3X, YLPM1, CLTA, SNX8,
MEIS1, ARF3, MTMR2, STX12, SEC23A, LAMP1, COL4A1, ANKRD13C, LMBRD2, YEATS2, KPNA1, CIZ1, PTDSS1, MCFD2, NHERF1, EIPR1, SLC25A5, CSDE1, ZNF792, MID1IP1, SIPA1L3, TFIP11, ZNF761, DYNLL1, FMNL3,
PTGS1, ZDHHC16, SLC38A1, PBRM1, DENND11, CSE1L, HDAC7, PDP2, ANXA11, FLVCR1, TNRC6A, SLC35E1, TADA2A, FUT4, NCBP1, GCLM, MRPS35, ASXL1
